ModelSEED biochemistry: EC 2.A.42

4 reactions.

L-Serine [outside] + H+ [outside] <=> L-Serine [inside] + H+ [inside]
  TRANS-RXNBWI-115637.ce.maizeexp.SER_SER, rxn05307; EC 2.A.42.-.-; dG'0 0.0 +/- 0.9 kcal/mol (Group contribution); MetaCyc RXN-14650, TRANS-RXN-71; BiGG AGP1_12, AGP3_3, DIP5_7, GAP1_18, GNP1_6, SERt2; Rhea 28887, 28888, 28889, 28890; also called Amino acid transporter (ser-L); General amino acid permease AGP1; L-serine reversible transport via proton symport; L-serine transport in via proton symport
L-Serine [outside] + H+ [outside] <=> L-Serine [inside] + H+ [inside]
  TRANS-RXN-71.cp, rxn09246; EC 2.A.42.-.-; dG'0 0.0 +/- 0.9 kcal/mol (Group contribution); MetaCyc RXN-14650, TRANS-RXN-71; BiGG AGP1_12, AGP3_3, DIP5_7, GAP1_18, GNP1_6, SERt2; Rhea 28887, 28888, 28889, 28890; also called Amino acid transporter (ser-L); General amino acid permease AGP1; L-serine reversible transport via proton symport; L-serine transport in via proton symport; obsolete duplicate of rxn05307, rxn09714, rxn34405
L-Serine [inside] + H+ [inside] <=> L-Serine [outside] + H+ [outside]
  serine mitochondrial transport via proton symport, rxn09714; EC 2.A.42.-.-; dG'0 0.0 +/- 0.9 kcal/mol (Group contribution); MetaCyc RXN-14650, TRANS-RXN-71; BiGG AGP1_12, AGP3_3, DIP5_7, GAP1_18, GNP1_6, SERt2; Rhea 28887, 28888, 28889, 28890; also called Amino acid transporter (ser-L); General amino acid permease AGP1; L-serine reversible transport via proton symport; L-serine transport in via proton symport; obsolete duplicate of rxn05307, rxn09246, rxn34405
L-Serine [inside] + H+ [inside] <=> L-Serine [outside] + H+ [outside]
  Amino acid transporter (ser-L), chloroplast, rxn34405; EC 2.A.42.-.-; dG'0 0.0 +/- 0.9 kcal/mol (Group contribution); MetaCyc RXN-14650, TRANS-RXN-71; BiGG AGP1_12, AGP3_3, DIP5_7, GAP1_18, GNP1_6, SERt2; Rhea 28887, 28888, 28889, 28890; also called Amino acid transporter (ser-L); General amino acid permease AGP1; L-serine reversible transport via proton symport; L-serine transport in via proton symport; obsolete duplicate of rxn05307, rxn09246, rxn09714